BfmS (bfmS, PA4102)

Organism: Pseudomonas aeruginosa PAO1
Location: Cytoplasmic Membrane
General function: signal transduction, phosphorylation, pathogenesis
Specific function: phosphorelay sensor kinase activity, signal transducer activity, transferase activity, transferring phosphorus-containing groups